MNXR187507: reaction in the MetaNetX namespace

Reaction: N-hydroxypentahomomethionine + Reduced flavin + O2 = Flavin + N,N-dihydroxy-L-pentahomomethionine + H2O
Not balanced or not checked.
Compounds:
- N-hydroxypentahomomethionine (MNXM4732; chebi:50763), C10H21NO3S, charge 0, SMILES CSCCCCCCCC(NO)C(=O)O
- Reduced flavin (MNXM728242; seedM:cpd21035), C12H11N4O2*, charge 0, SMILES [*]N1C2=CC(C)=C(C)C=C2NC2C(=O)NC(=O)N=C21
- O2 (MNXM735438; chebi:15379), O2, charge 0, SMILES O=O
- Flavin (MNXM729101; seedM:cpd11630), C12H9N4O2*, charge 0, SMILES [*]N1C2=CC(C)=C(C)C=C2N=C2C(=O)NC(=O)N=C21
- N,N-dihydroxy-L-pentahomomethionine (MNXM736680; chebi:134671), C10H20NO4S, charge -1, SMILES CSCCCCCCC[C@@H](C(=O)[O-])N(O)O
- H2O (WATER; mnx:WATER), H2O, charge 0, SMILES [H]O[H]

The same reaction in each source database:
- ModelSEED rxn47550: O2 + Reduced flavin + N-hydroxypentahomomethionine = H2O + H+ + Flavin + N,N-dihydroxypentahomomethionine
